An enzyme

Reaction
* (S)-beta-macrocarpene + 3 O2 + 3 [reduced NADPH---hemoprotein reductase] = zealexin A1 + 4 H2O + 3 [oxidized NADPH---hemoprotein reductase] (overall reaction)
* (1a) (S)-beta-macrocarpene + O2 + [reduced NADPH---hemoprotein reductase] = [(4S)-4-(5,5-dimethylcyclohex-1-en-1-yl)-cyclohex-1-en-1-yl]methanol + H2O + [oxidized NADPH---hemoprotein reductase]
* (1b) [(4S)-4-(5,5-dimethylcyclohex-1-en-1-yl)-cyclohex-1-en-1-yl] methanol + O2 + [reduced NADPH---hemoprotein reductase] = (4S)-4-(5,5-dimethylcyclohex-1-en-1-yl)cyclohex-1-ene-1-carbaldehyde + 2 H2O + [oxidized NADPH---hemoprotein reductase]
* (1c) (4S)-4-(5,5-dimethylcyclohex-1-en-1-yl)cyclohex-1-ene-1-carbaldehyde + O2 + [reduced NADPH---hemoprotein reductase] = zealexin A1 + H2O + [oxidized NADPH---hemoprotein reductase]

Reactions in KEGG
* (S)-beta-Macrocarpene + 3 Oxygen + 3 [Reduced NADPH---hemoprotein reductase] <=> Zealexin A1 + 4 H2O + 3 [Oxidized NADPH---hemoprotein reductase] (R12226)
* (S)-beta-Macrocarpene + Oxygen + [Reduced NADPH---hemoprotein reductase] <=> [(4S)-4-(5,5-Dimethylcyclohex-1-en-1-yl)-cyclohex-1-en-1-yl]methanol + H2O + [Oxidized NADPH---hemoprotein reductase] (R12227)
* [(4S)-4-(5,5-Dimethylcyclohex-1-en-1-yl)-cyclohex-1-en-1-yl]methanol + Oxygen + [Reduced NADPH---hemoprotein reductase] <=> (4S)-4-(5,5-Dimethylcyclohex-1-en-1-yl)cyclohex-1-ene-1-carbaldehyde + 2 H2O + [Oxidized NADPH---hemoprotein reductase] (R12228)
* (4S)-4-(5,5-Dimethylcyclohex-1-en-1-yl)cyclohex-1-ene-1-carbaldehyde + Oxygen + [Reduced NADPH---hemoprotein reductase] <=> Zealexin A1 + H2O + [Oxidized NADPH---hemoprotein reductase] (R12229)

Substrates
* (S)-beta-macrocarpene; O2; [reduced NADPH---hemoprotein reductase]; [(4S)-4-(5,5-dimethylcyclohex-1-en-1-yl)-cyclohex-1-en-1-yl] methanol; (4S)-4-(5,5-dimethylcyclohex-1-en-1-yl)cyclohex-1-ene-1-carbaldehyde

Products
* zealexin A1; H2O; [oxidized NADPH---hemoprotein reductase]; [(4S)-4-(5,5-dimethylcyclohex-1-en-1-yl)-cyclohex-1-en-1-yl]methanol; (4S)-4-(5,5-dimethylcyclohex-1-en-1-yl)cyclohex-1-ene-1-carbaldehyde

The enzyme described above: zealexin A1 synthase
EC 1.14.14.160
Class: Oxidoreductases > Acting on paired donors, with incorporation or reduction of molecular oxygen > With reduced flavin or flavoprotein as one donor, and incorporation of one atom of oxygen into the other donor
Systematic name: (S)-beta-macrocarpene,[reduced NADPH---hemoprotein reductase]:oxygen oxidoreductase (zealexin A1-forming)
Also called: CYP71Z18 (gene name)

Comment
* A cytochrome P-450 (heme thiolate) enzyme characterized from maize. The enzyme sequentially oxidizes(S)-beta-macrocarpene via alcohol and aldehyde intermediates to form zealexin A1, a maize phytoalexin that provides biochemical protection against fungal infection.

Orthologs
* dolabradiene monooxygenase / zealexin A1 synthase (CYP71Z16_18, K23134)

History
* EC 1.14.14.160 created 2018

References
* Mao H et al. Characterization of CYP71Z18 indicates a role in maize zealexin biosynthesis. Phytochemistry 121:4-10 (2016) PMID:26471326
